mir135a-1 mir135a-2 PMID:27048518
Organism: Mus musculus
Type: Gene Ontology causal activity model

Activities:
1. activity of Mir135a-1 [PMID 27048518]
   is causally upstream of or within canonical Wnt signaling pathway [PMID 27048518]

2. activity of Mir135a-2 [PMID 27048518]
   is causally upstream of or within canonical Wnt signaling pathway [PMID 27048518]

3. activity of Mir135b [PMID 27048518]
   is causally upstream of or within canonical Wnt signaling pathway [PMID 27048518]

Gene products: Mir135a-1, Mir135a-2, Mir135b